Text mining of the figure suggests these Homo sapiens genes: PSPH, DHFR, TYMS, ACAT2, KLHL27, IDI1, PSAT1, SHMT1, HMGCS2, MVD, FDFT1, MTHFD1, MTHFD2, PHGDH, SQLE

Caption: Folate metabolic and cholesterol biosynthetic pathways. (A) Folate metabolic pathway; (B) cholesterol biosynthetic pathway. Gray and yellow are enzymes; others are biological products. 8d: 8 days.
Paper: Gene Expression over Time during Cell Transformation Due to Non-Genotoxic Carcinogen Treatment of Bhas 42 Cells. Kiyomi Ohmori, et al. Int J Mol Sci. 2022 Mar;23(6):3216. PMC8954493, F7
Pathway figure: Gene Expression over Time during Cell Transformation Due to Non-Genotoxic Carcinogen Treatment of Bhas 42 Cells
